CTP biosynthesis via de novo pathway in Rhizobium etli (strain CIAT 652)

Class: Pyrimidine metabolism

Sub-pathway: CTP from UDP
Step 2 of 2: CTP synthase, gene pyrG (RHECIAT_CH0002271), UniProt B3Q0M2, EC 6.3.4.2
  UTP + L-glutamine + ATP + H2O = CTP + L-glutamate + ADP + phosphate + 2 H(+) [RHEA:26426]
  L-glutamine + H2O = L-glutamate + NH4(+) [RHEA:15889]
  UTP + NH4(+) + ATP = CTP + ADP + phosphate + 2 H(+) [RHEA:16597]
  Regulation: Allosterically activated by GTP, when glutamine is the substrate; GTP has no effect on the reaction when ammonia is the substrate. The allosteric effector GTP functions by stabilizing the protein conformation that binds the tetrahedral intermediate(s) formed during glutamine hydrolysis. Inhibited by the product CTP, via allosteric rather than competitive inhibition.
  Function: Catalyzes the ATP-dependent amination of UTP to CTP with either L-glutamine or ammonia as the source of nitrogen. Regulates intracellular CTP levels through interactions with the four ribonucleotide triphosphates.
  Evidence for the pathway: by sequence model
